Biosynthetic pathway for inositol pyrophosphates in yeast
Regulation of Inositol Metabolism Is Fine-tuned by Inositol Pyrophosphates in Saccharomyces cerevisiae. Cunqi Ye, et al. J Biol Chem. 2013 Aug 23;288(34):24898-24908. PMC3750184, F1

Biosynthetic pathway for inositol pyrophosphates in yeast. IP3 generated from hydrolysis of phosphatidylinositol 4,5-bisphosphate (PIP2) by Plc1 is the precursor for the synthesis of inositol poly-/pyrophosphates. Ipk2 catalyzes the synthesis of IP4 and IP5, and Ipk1 catalyzes the synthesis of IP6. Kcs1 can use IP5 or IP6 as substrates. Kcs1 catalyzes the conversion of IP5 to 5PP-IP4 and further to (PP)2-IP3 (not shown) and the conversion of IP6 to 5-IP7. Vip1 catalyzes the synthesis of 1-IP7, and Kcs1 and Vip1 together catalyze the synthesis 1,5-bis-diphosphoinositol tetrakisphosphate (IP8). The open circles indicate axial hydroxyl groups that are not phosphorylated. The closed dark circles represent phosphate groups and the closed gray circles β-phosphates. Inositol polyphosphate nomenclature is described in Ref. .
